SRSF5 (Homo sapiens): relations recorded in Comparative Toxicogenomics Database
Pathway Commons computed the links between genes from records about chemicals. Many just mean that two genes share a chemical or a treatment in the cited papers.

SRSF5 has its expression controlled by FGF2 [PMID 37664457]; INS [PMID 28628672]; NAT10 [PMID 35877022]; NOG [PMID 27188386].
SRSF5 has its state changed by SRPK1 [PMID 23613995]; SRPK2 [PMID 23613995].
SRSF5 is affected by 17beta-estradiol [PMID 19167446]; 2,3,7,8-tetrachlorodibenzodioxine [PMID 11489354, 34747641]; 2-methylcholine [PMID 21179406]; 3',5'-cyclic UMP; 3-isobutyl-1-methyl-7H-xanthine [PMID 28628672]; Arsenic [PMID 18039032]; Arsenic Trioxide [PMID 14703492]; CGP 52608 [PMID 28238834]; Cuprizon [PMID 34122009]; Delta(9)-tetrahydrocannabinol [PMID 18454173, 32103029]; FR900359 [PMID 37730182]; GSK690693 [PMID 31962201]; N,N,N',N'-tetrakis(2-pyridylmethyl)ethylenediamine [PMID 12756304]; N-nitrosodiethylamine [PMID 21527772]; Zinc deficiency [PMID 18593933]; acrolein [PMID 32699268]; alpha-pinene [PMID 32699268]; antimony(0) [PMID 17547211]; atrazine [PMID 22378314]; benzatropine [PMID 34122009]; benzo[a]pyrene [PMID 20106945, 21632981, 22316170]; bisphenol A [PMID 28628672, 29275510, 30903817, 32145629, 32156529, 33221593]; chloropicrin [PMID 26352163]; chromium atom [PMID 17547211]; cisplatin [PMID 27392435].
SRSF5 is affected by clozapine [PMID 34122009]; cobalt dichloride [PMID 19376846]; curcumin [PMID 17999991]; cyclosporin A [PMID 25562108]; dabrafenib [PMID 31962201]; dexamethasone [PMID 28628672]; dicrotophos [PMID 28302478]; dipotassium bis[mu-tartrato(4-)]diantimonate(2-) trihydrate [PMID 17547211]; dorsomorphin [PMID 27188386]; haloperidol [PMID 34122009]; hydrogen peroxide [PMID 27721063]; indometacin [PMID 28628672]; ivermectin [PMID 32959892]; leflunomide [PMID 28988120]; methyl methanesulfonate [PMID 23649840]; nickel dichloride [PMID 17312168, 17547211]; nickel sulfate [PMID 16780908]; ozone [PMID 32699268, 35430440]; paracetamol [PMID 21420995]; paraquat [PMID 23613995]; phenol [PMID 17547211]; phenylmercury acetate [PMID 26272509, 27188386]; potassium dichromate [PMID 17547211]; resorcinol [PMID 22623647]; ribonucleotide.
SRSF5 is affected by urethane [PMID 28818685]; valproic acid [PMID 21427059, 23179753, 25979313, 26272509, 27188386]; volatile organic compound [PMID 32699268]; zinc sulfate [PMID 12756304].
SRSF5 is in a complex with RORA.